Association Between Neddylation and Immune Response
Association Between Neddylation and Immune Response. Jiali Zhu, et al. Front Cell Dev Biol. 2022;10:890121. PMC9117624, F3

Effects of neddylation on the anti-viral pathway. Neddylation is pivotal in the antiviral pathway, inducing inflammatory cytokines and type I-IFN. Upon infection by RNA viruses, such as Sendai virus (SeV), NEDD8 either acts on ubiquitin E3 ligase and affects NF-κB translocation or binds to IRF7 directly and promotes inflammatory cytokine and type I IFN production. Moreover, neddylation is involved in the conjugation of interferon regulatory factor 3 (IRF3) and the IFN-β promoter, and this was proved using MLN4924. If invaders are DNA viruses, such as herpes simplex virus, NEDD8 targets the DNA sensor cyclic GMP-AMP synthase (cGAS) and converts it to cGAMP. cGAMP then attaches to the stimulator of interferon genes (STING) and activates TANK-binding kinase 1 (TBK1) and IRF3, activating the type I-IFN gene. STING signaling also results in the expression of inflammatory cytokines through the NF-κB pathway (dashed line). Other proteins involved in the innate antiviral pathway have not yet been reported as substrates of neddylation.

Text mining of the figure suggests these Homo sapiens genes: MYD88, RIGI, TRAF6, MAVS, TRAF3, TBK1, IRF3, IRF7, CGAS
Text mining of the figure suggests these Mus musculus genes: Myd88, Rigi, Traf6, Mavs, Traf3, Tbk1, Irf3, Irf7, Cgas
